SynGO synapse annotation of Chrna4
Organism: Mus musculus
Type: Gene Ontology causal activity model
Rationale: Fig.3: "The effect of 3 μm nicotine on DA release was reduced by half in both α4-/- and α6-/- animals (compared with α4+/+ and α6+/+ animals, respectively) and completely abolished in α4-/-α6-/- or β2-/- animals (Fig. 3A).". Experimental description: ".... reduced the effect of 3 μm nicotine on DA release by 50% in α4+/+ or α6+/+ mice whole striatum ..."
Gene products: Chrna4

Annotated activities:
1. activity of Chrna4 [PMID 12944511]
   part of: presynaptic modulation of chemical synaptic transmission (occurs in dopaminergic synapse (part of striatum)) [PMID 12944511]